Organism: Homo sapiens
Source: CollecTRI2
Regulator class: candidate transcription cofactor
Content: signed links from curated resources and from text mining of abstracts (ExTRI2); counts in brackets are statements of an increase or a decrease

Repressed targets (1):
- CREB1 (cAMP responsive element binding protein 1): ExTRI2; PMID 29636996

Targets with no sign in the literature, given a positive sign by the database's default rules (1):
- CRP (C-reactive protein): ExTRI2; PMID 25768928

Regulator: BCL7B (BAF chromatin remodeling complex subunit BCL7B)
